Glutathione Redox Metabolism

A scenario is the conversion of a defined substrate into a defined product. Each reaction list is pooled over the scenarios named above it and their alternative paths, so a single conversion may use only some of its reactions.

Scenarios: Glutamate and Cysteine and Glycine to Glutathione; Glutathione disulfide to Glutathione (3 paths); H2O2 to H2O by Glutathione (2 paths)
  NADP + 2 GSH <=> NADPH + H+ + Oxidized glutathione (EC 1.6.4.2, 1.8.1.7)
  O2 + 2 GSH => H2O2 + Oxidized glutathione (EC 1.8.3.3)
  H2O2 + 2 GSH => 2 H2O + Oxidized glutathione (EC 1.11.1.9)
  H2O + GSH <=> L-Glutamate + Cys-Gly (EC 2.3.2.2, 3.4.19.13)
  ATP + L-Glutamate + L-Cysteine => ADP + Phosphate + H+ + gamma-Glutamylcysteine (EC 6.3.2.2)
  ATP + Glycine + gamma-Glutamylcysteine => ADP + Phosphate + GSH + H+ (EC 6.3.2.3)
  2 H2O + ATP + 5-Oxoproline <=> ADP + Phosphate + L-Glutamate + H+ (EC 3.5.2.9)
  gamma-Glutamylcysteine <=> L-Cysteine + 5-Oxoproline (EC 2.3.2.4)